A KEGG ortholog group

## Reactions catalysed
  alpha-D-Galactosyl-(1->3)-1D-myo-inositol + Raffinose <=> myo-Inositol + Stachyose (R03418)
  Galactinol + Raffinose <=> Stachyose + myo-Inositol (R06042)

## Pathways
  Galactose metabolism (map00052)
  Metabolic pathways (map01100)

## Functional classification
  Enzymes > 2. Transferases > 2.4  Glycosyltransferases > 2.4.1  Hexosyltransferases > 2.4.1.67  galactinol---raffinose galactosyltransferase
  Glycosyltransferase reactions [br08203.html] > Galactosyltransferase reactions

The ortholog described above: stachyose synthetase
KEGG ortholog K06611
EC: 2.4.1.67

## Genes in model organisms
  Arabidopsis thaliana (thale cress): STS

## Cross-references
  GO: 0047268
  CAZy: GH36

## References
  Peterbauer T et al. Chain Elongation of raffinose in pea seeds. Isolation, characterization, and molecular cloning of mutifunctional enzyme catalyzing the synthesis of stachyose  and verbascose. J Biol Chem 277:194-200 (2002) doi:10.1074/jbc.M109734200
